Enzyme: MAP3K11
Organism: Homo sapiens
Modification: phosphorylation
Protein name: Mitogen-activated protein kinase kinase kinase 11

Substrates and sites (the sources may list a subunit or partner of the modifying enzyme):
GLI1: Thr394 [PhosphoSite]; Ser1089 [PhosphoSite, REACH; PMID 34052323]
MAP2K3: Ser218 [HPRD, PhosphoSite, phosphoELM]; Thr222 [HPRD, PhosphoSite, phosphoELM]
MAP2K4: Ser257 [HPRD, PhosphoNetworks, PhosphoSite, SIGNOR, phosphoELM; PMID 15328343, 9003778]; Thr261 [HPRD, KEA, PhosphoNetworks, PhosphoSite, SIGNOR, phosphoELM; PMID 11053428, 15911620, 16000309, 9162092, 10727406]
MAP3K11: Thr277 [HPRD, KEA, PhosphoSite, RLIMS-P, SIGNOR, phosphoELM; PMID 11053428, 27213454]; Ser281 [HPRD, KEA, PhosphoSite, SIGNOR, phosphoELM; PMID 11053428]
PAK1: Ser133 [PhosphoSite, REACH, SIGNOR; PMID 30664689]; Ser204 [PhosphoSite, REACH, SIGNOR, Sparser; PMID 30664689]
PIN1: Ser138 [PhosphoSite, REACH, SIGNOR, Sparser; PMID 22566623, 25519816, 25766872, 27618008, 28018099, 28426725, 28617332, 31861908, 32258027, 32296699, 33045253, 34052323]
PRKAA1: Thr183 [PhosphoSite]